Vmn1r70 (MGI:MGI:2159699)
GO-CAM causal activity model. Organism: Mus musculus.

Annotated activities:
- Vmn1r70 acts causally upstream of or within response to pheromone [PMID 11802169]
- Vmn1r70 has pheromone binding [PMID 11802169]
- Vmn1r70 has pheromone receptor activity [PMID 11802169]
Other statements:
- Vmn1r70 (located in plasma membrane) [PMID 11802169]